MNXR194521: reaction in the MetaNetX namespace

Reaction: L-alanine + 4-(2-amino-3-hydroxyphenyl)-2,4-dioxobutanoate = pyruvate + 3-hydroxy-L-kynurenine
Mass and charge balanced.

The same reaction in each source database:
- Rhea 65912: 3-hydroxy-L-kynurenine + pyruvate = 4-(2-amino-3-hydroxyphenyl)-2,4-dioxobutanoate + L-alanine
